Organisms with evidence: Acetoanaerobium sticklandii, Staphylococcus aureus
Source: MetaCyc
The source copy stores no step order; order and directions below are inferred from shared metabolites.

Reactions in order:
1. L-ornithine <=> D-ornithine (EC 5.1.1.10, 5.1.1.12)
   enzyme: ornithine racemase [[Clostridium] sticklandii], encoded by orr (CLOST_1288); cofactors: pyridoxal 5'-phosphate
   enzyme: ornithine racemase [Staphylococcus aureus], encoded by sfnaC (Q2FW73)
2. D-ornithine + citrate + ATP => N5-[(S)-citryl]-D-ornithine + AMP + diphosphate + H+ (EC 6.3.2.58)
   enzyme: D-ornithine--citrate ligase [Staphylococcus aureus], encoded by sfnaD (SAOUHSC_02436); cofactors: Mg2+
3. N5-[(S)-citryl]-D-ornithine + citrate + ATP => staphyloferrin A + AMP + diphosphate + H+ (EC 6.3.2.57)
   enzyme: staphyloferrin A synthase [Staphylococcus aureus], encoded by sfnaB (SAOUHSC_02434); cofactors: Mg2+

Genes (4): orr, sfnaC, sfnaD, sfnaB

Pathway name: staphyloferrin A biosynthesis

Identifier: PWY-7990
Pathway class: Siderophore and Metallophore Biosynthesis
Expected taxonomic range: Bacteria
